Organism: Saccharomyces cerevisiae S288C
EC: 2.6.1.13

## Reactions catalysed
Ornithine + Oxoglutaric acid <=> L-Glutamic acid + L-Glutamic γ-semialdehyde

Enzyme or complex: Ornithine aminotransferase, mitochondrial (CAR2, UniProt P07991)